MNXR129349: glucuronosyltransferase

Reaction: UDP-alpha-D-glucuronate + N-Hydroxyamino-1-methyl-6-phenylimidazo(4,5-b)pyridine = N-Hydroxyamino-1-methyl-6-phenylimidazo(4,5-b)pyridine-N3-glucuronide
Not balanced or not checked.
Compounds:
- UDP-alpha-D-glucuronate (MNXM1104890; chebi:58052), C15H19N2O18P2, charge -3, SMILES O=C1C=CN([C@@H]2O[C@H](COP(=O)([O-])OP(=O)([O-])O[C@H]3O[C@H](C(=O)[O-])[C@@H](O)[C@H](O)[C@H]3O)[C@@H](O)[C@H]2O)C(=O)N1
- N-Hydroxyamino-1-methyl-6-phenylimidazo(4,5-b)pyridine (MNXM164956; sabiorkM:24820)
- N-Hydroxyamino-1-methyl-6-phenylimidazo(4,5-b)pyridine-N3-glucuronide (MNXM168568; sabiorkM:24821)
EC numbers: 2.4.1.17 (glucuronosyltransferase)

The same reaction in each source database:
- SABIO-RK 10003: UDPglucuronate + N-Hydroxyamino-1-methyl-6-phenylimidazo(4,5-b)pyridine = N-Hydroxyamino-1-methyl-6-phenylimidazo(4,5-b)pyridine-N3-glucuronide
